procyanidin B2
Mus musculus, Comparative Toxicogenomics Database, MeSH C479580

Interactions in context:
- [Diquat co-treated with procyanidin B2] results in increased expression of ATG12 mRNA (PMID 27057282)
- [Hydrogen Peroxide co-treated with procyanidin B2] results in increased expression of ATG12 mRNA (PMID 27057282)
- procyanidin B2 affects the reaction [Diquat affects the expression of BAX mRNA] (PMID 27057282)
- procyanidin B2 affects the reaction [Hydrogen Peroxide affects the expression of BAX mRNA] (PMID 27057282)
- procyanidin B2 affects the reaction [Diquat affects the expression of BCL2 mRNA] (PMID 27057282)
- procyanidin B2 affects the reaction [Hydrogen Peroxide affects the expression of BCL2 mRNA] (PMID 27057282)
- procyanidin B2 inhibits the reaction [Diquat results in increased expression of BCL2L11 mRNA] (PMID 27057282)
- procyanidin B2 inhibits the reaction [Hydrogen Peroxide results in increased expression of BCL2L11 mRNA] (PMID 27057282)
- [Diquat co-treated with procyanidin B2] results in increased expression of BECN1 mRNA (PMID 27057282)
- [Hydrogen Peroxide co-treated with procyanidin B2] results in increased expression of BECN1 mRNA (PMID 27057282)
- 3-methyladenine inhibits the reaction [procyanidin B2 inhibits the reaction [Hydrogen Peroxide results in increased expression of CASP3 mRNA]] (PMID 27057282)
- FOXO1 protein affects the reaction [procyanidin B2 inhibits the reaction [Hydrogen Peroxide results in increased expression of CASP3 mRNA]] (PMID 27057282)
- procyanidin B2 inhibits the reaction [Diquat results in increased expression of CASP3 mRNA] (PMID 27057282)
- procyanidin B2 inhibits the reaction [Hydrogen Peroxide results in increased expression of CASP3 mRNA] (PMID 27057282)
- procyanidin B2 inhibits the reaction [Diquat results in decreased activity of CAT protein] (PMID 27057282)
- procyanidin B2 inhibits the reaction [Diquat results in increased expression of FOXO1 mRNA] (PMID 27057282)
- procyanidin B2 inhibits the reaction [Hydrogen Peroxide results in increased expression of and affects the localization of FOXO1 protein] (PMID 27057282)
- procyanidin B2 inhibits the reaction [Hydrogen Peroxide results in increased expression of FOXO1 mRNA] (PMID 27057282)
- [Diquat co-treated with procyanidin B2] results in increased expression of MAP1LC3B mRNA (PMID 27057282)
- [Hydrogen Peroxide co-treated with procyanidin B2] results in increased expression of MAP1LC3B mRNA (PMID 27057282)
- [Diquat co-treated with procyanidin B2] results in increased expression of PIK3C3 mRNA (PMID 27057282)
- [Hydrogen Peroxide co-treated with procyanidin B2] results in increased expression of PIK3C3 mRNA (PMID 27057282)

Effects on cell and tissue processes:
- 3-methyladenine inhibits the reaction [procyanidin B2 inhibits the reaction [Hydrogen Peroxide results in increased apoptotic process]], in Ovarian Follicle, Granulosa Cells, Cells, Cultured (PMID 27057282)
- FOXO1 protein affects the reaction [procyanidin B2 inhibits the reaction [Hydrogen Peroxide results in increased apoptotic process]], in Ovarian Follicle, Granulosa Cells, Cells, Cultured (PMID 27057282)
- procyanidin B2 inhibits the reaction [Diquat results in increased apoptotic process], in Ovarian Follicle, Granulosa Cells (PMID 27057282)
- procyanidin B2 inhibits the reaction [Hydrogen Peroxide results in increased apoptotic process], in Ovarian Follicle, Granulosa Cells, Cells, Cultured (PMID 27057282)
- 3-methyladenine inhibits the reaction [procyanidin B2 inhibits the reaction [Hydrogen Peroxide results in decreased cell population proliferation]], in Ovarian Follicle, Granulosa Cells, Cells, Cultured (PMID 27057282)
- FOXO1 protein affects the reaction [procyanidin B2 inhibits the reaction [Hydrogen Peroxide results in decreased cell population proliferation]], in Ovarian Follicle, Granulosa Cells, Cells, Cultured (PMID 27057282)
- procyanidin B2 inhibits the reaction [Hydrogen Peroxide results in decreased cell population proliferation], in Ovarian Follicle, Granulosa Cells, Cells, Cultured (PMID 27057282)
- procyanidin B2 results in decreased cellular response to blue light, in Photoreceptor Cells, Vertebrate, Cell Line (PMID 24690313)
- [procyanidin B2 results in decreased cellular response to blue light] which results in decreased positive regulation of cell death, in Photoreceptor Cells, Vertebrate, Cell Line (PMID 24690313)
- [procyanidin B2 results in decreased cellular response to blue light] which results in decreased positive regulation of reactive oxygen species biosynthetic process, in Photoreceptor Cells, Vertebrate, Cell Line (PMID 24690313)
- [procyanidin B2 results in decreased cellular response to blue light] which results in increased positive regulation of cell population proliferation, in Photoreceptor Cells, Vertebrate, Cell Line (PMID 24690313)
- procyanidin B2 inhibits the reaction [Diquat results in decreased glutathione peroxidase activity], in Ovarian Follicle, Granulosa Cells (PMID 27057282)
- procyanidin B2 inhibits the reaction [Diquat results in increased lipid catabolic process], in Ovarian Follicle, Granulosa Cells (PMID 27057282)
- procyanidin B2 inhibits the reaction [Diquat results in increased reactive oxygen species biosynthetic process], in Ovarian Follicle, Granulosa Cells (PMID 27057282)
- procyanidin B2 inhibits the reaction [Hydrogen Peroxide results in increased reactive oxygen species biosynthetic process], in Ovarian Follicle, Granulosa Cells, Cells, Cultured (PMID 27057282)
- procyanidin B2 inhibits the reaction [Diquat results in decreased superoxide dismutase activity], in Ovarian Follicle, Granulosa Cells (PMID 27057282)
